Reaction: S-Adenosyl-L-methionine + Emodin <-> S-Adenosyl-L-homocysteine + Questin (SABIO-RK)
KEGG Reaction: R10472
MetaNetX Reaction: MNXR113810
Rhea Reaction: 36644 36643 36646 36645
MetaCyc Reaction: RXN-13550

Aspergillus terreus: emodin O-methyltransferase (EC 2.1.1.283).
  - Emodin + S-Adenosyl-L-methionine => Questin + S-Adenosyl-L-homocysteine; rate law Sequential; pH 8, 30 °C; Km(S-Adenosyl-L-methionine) 4.1e-06 M, concentration(S-Adenosyl-L-methionine) 5e-05 M, concentration(Emodin) 1e-05 M, Km(Emodin) 3.4e-07 M
Also curated for: Aspergillus terreus EC 2.1.1.283 emodin O-methyltransferase (PMID 1444712).